Signal transduction events initiated by Kit and FcERI leading to specific mast cell responses, and the integration of these pathways for the synergistic enhancement of mast cell mediator release
Mast cells and mastocytosis. Dean D. Metcalfe. Blood. 2008 Aug 15;112(4):946-956. PMC2515131, F2

Signal transduction events initiated by Kit and FcϵRI leading to specific mast cell responses, and the integration of these pathways for the synergistic enhancement of mast cell mediator release. Dimerization of Kit, following ligation by SCF, results in activation of its intrinsic tyrosine kinase activity and autophosphorylation of specific tyrosine residues on its cytosolic tail. These phosphorylated residues provide docking sites for critical signaling molecules including Src kinases, Shc, phosphoinositide 3-kinase (PI3K), and phospholipase Cγ (PLCγ). Subsequent activation of the Ras-Raf-Map kinase (MAPK) cascade via the GTP exchanger Sos, PI3K, PLCγ, and JAK2 leads to the enhanced concentrations of Ca2+, and activation of transcription factors and survival pathways necessary for mast cell growth, differentiation, survival, cell migration, adhesion, and cytokine production. The Src kinases Lyn and Fyn may also contribute to some of these responses. Aggregation of FcϵRI, following binding of antigen to antigen-specific IgE molecules occupying the FcϵRI, results in recruitment of the tyrosine kinase Syk to the γ chain-ITAMs following translocation to the lipid raft microdomains and phosphorylation of specific tyrosines within these motifs by Lyn. This results in activation of Syk and the phosphorylation of the transmembrane adaptor molecules LAT and NTAL that coordinate downstream signaling by providing multiple phosphotyrosine-based docking sites for associating molecules such as PLCγ1 and the cytosolic adaptors Grb2, Gads, and Shc. These events regulate the activation of PLCγ1 and PLCγ2, which are required for calcium mobilization and PKC activation, essential signals for mast cell mediator release. A parallel pathway initiated by the tyrosine kinase, Fyn, leads to the activation of PI3K via the phosphorylation of the cytosolic adaptor Gab2. These events are also required for optimal degranulation and cytokine production, likely as a consequence of PI3K-dependent membrane association of the tyrosine kinase kinase, Btk, and activation of transcription factors. PI3K may also regulate the activation of sphingosine kinase (SK) and PLD, which produce the lipid mediators sphingosine-1-phosphate (S-1-P) and diacylglycerol (DAG), which also contribute to the critical calcium signal and PKC activation regulating mast cell mediator release. Concurrent with these events, the GTP exchangers Sos and Vav activate the Ras-Raf-MAPK pathway, which in turn contributes to the activation of specific transcription factors required for cytokine production. In addition, the MAPKs ERK1/2 control the activation of PLA2, which liberates arachidonic acid from membrane lipids for the subsequent generation of eicosanoids. NTAL appears to be a point of integration between the 2 pathways, providing an amplification mechanism also requiring PI3K and BTK, for the potentiation of antigen-dependent mediator release by SCF. Note that, although not depicted as such for clarity, many signaling events occur within specific microdomains within the cytosolic membrane. In addition, for clarity, several of the intermediary steps have been simplified and other pathways that may down-regulate mast cell activation have not been included. The figure and legend are provided courtesy of Alasdair M. Gilfillan (LAD/NIAID/NIH).

Automatic matches of the figure's words to Homo sapiens gene names (unchecked): KIT, SHE, LAT, GRB2
